Organism: Homo sapiens
Assembly: Hetero 28-mer

Components:
- PSMA7 (Proteasome subunit alpha type-7, UniProt O14818), 2 copies
- PSMB1 (Proteasome subunit beta type-1, UniProt P20618), 2 copies
- PSMA1 (Proteasome subunit alpha type-1, UniProt P25786), 2 copies
- PSMA2 (Proteasome subunit alpha type-2, UniProt P25787), 2 copies
- PSMA3 (Proteasome subunit alpha type-3, UniProt P25788), 2 copies
- PSMA4 (Proteasome subunit alpha type-4, UniProt P25789), 2 copies
- PSMB8 (Proteasome subunit beta type-8, UniProt P28062), 2 copies
- PSMB9 (Proteasome subunit beta type-9, UniProt P28065), 2 copies
- PSMA5 (Proteasome subunit alpha type-5, UniProt P28066), 2 copies
- PSMB4 (Proteasome subunit beta type-4, UniProt P28070), 2 copies
- PSMB10 (Proteasome subunit beta type-10, UniProt P40306), 2 copies
- PSMB3 (Proteasome subunit beta type-3, UniProt P49720), 2 copies
- PSMB2 (Proteasome subunit beta type-2, UniProt P49721), 2 copies
- PSMA6 (Proteasome subunit alpha type-6, UniProt P60900), 2 copies

Disease: Colitis [EFO:0003872]:Inflammation of the COLON section of the large intestine, usually with symptoms such as DIARRHEA (often with blood and mucus), ABDOMINAL PAIN, and FEVER.; Lupus erythematosus [MONDO:0004670]: An autoimmune, connective tissue chronic inflammatory disorder affecting the skin, joints, kidneys, lungs, heart, and the peripheral blood cells. It is more commonly seen in women than men. Variants include discoid and systemic lupus erythematosus.; Rheumatoid arthritis [EFO:0000685]: A chronic systemic disease, primarily of the joints, marked by inflammatory changes in the synovial membranes and articular structures, widespread fibrinoid degeneration of the collagen fibers in mesenchymal tissues, and by atrophy and rarefaction of bony structures.; Hashimoto's thyroiditis [EFO:0003779]: An autoimmune disorder caused by the production of autoantibodies against thyroid tissue. There is progressive destruction of the thyroid follicles leading to hypothyroidism.; Acute myocarditis [MONDO:0002815]: The sudden onset of inflammation of heart muscle with myocellular necrosis; this is generally secondary to an infectious cause, and patients often have a recent history of a flu-like illness.; Proteosome-associated autoinflammatory syndrome [MONDO:0009726]: autoinflammatory disorder belonging to the proteasome disability syndrome group.
EC: 3.4.25.1
Evidence: physical interaction evidence used in manual assertion (ECO:0000353); wwpdb:6E5B
References: PMID 30104634, PMID 31380390, PMID 34943869, PMID 31283222, PMID 33019542

Complex: 20S immunoproteasome complex
Complex Portal accession: CPX-9003
Also called: Immunoproteasome; 20Si Proteasome - LMP2, MECL1, LMP7 complex; 20Si Proteasome - b1i, b2i, b5i complex

Multi-enzyme complex that functions as the primary degradation machinery for the selective turnover of surplus or damaged proteins within the cell. Found only in jawed vertebrates, formed upon exposure to inflammatory stimuli such as interferon-gamma (IFN-g) or tumour necrosis factor, the proteolytic activity of the 20S immunoproteasome (20Si) differs from its standard 20S (CPX-8806) counterpart with the constitutive subunits beta-1 (P28072), beta-2 (Q99436), and beta-5 (P28074) replaced by its immune counterparts beta-1i (P28065), beta-2i (P40306), and beta-5i (P28062), respectively. Constitutively expressed in lymphoid tissues at high levels but requires induction by pro-inflammatory cytokines such as IFN-g in non-lymphoid tissues. Has lower caspase-like activity than the standard 20S Proteasome but a higher chymotrypsin-like and trypsin-like activity, resulting in alternative cleavage of proteins, to generate peptides with hydrophobic or basic C-termini, which are preferred by major histocompatibility complex (MHC) class I. Expressed by medullary thymic epithelial cells (mTECs), which contribute to the establishment of self-tolerance in T cells. Implicated in proteasome-mediated generation of CD8+ T cell epitopes thereby expanding the diversity of the epitopes presented by MHC class I molecules through a mechanism known as PCPS (proteasome-catalyzed peptide splicing), with up to one-third of self-peptides presented on the cell surface generated by PCPS . Plays a role in macrophage activation and T-cell differentiation, as well as the differentiation of non-immune cells like skeletal muscle cells, and the preservation of general homeostasis. Implicated in disorders such as cancer, neurodegerative and autoimmune diseases. Immunoproteasome-specific inhibitors targeting beta-5i have demonstrated some success at the pre-clinical stage for the treatment of diseases such as colitis, colitis-associated cancer and rheumatoid arthritis.

Properties: Constitutive 20S Proteasome is a four-ring cylindrical stack of two outer rings of 7-mer alpha subunits (alpha 1-7) which gate substrate entry and two inner rings of 7-mer beta subunits constituting catalytic activity. 20Si is a specialized core particle with three alternative catalytic immunoproteasome subunits beta-1i, beta-2i and beta-5i in lieu of beta-1, beta-2 and beta-5, respectively, thereby altering the cleavage preferences of the peptidase activity. Beta-1i exerts a branched-chain amino acid-preferring activity in contrast to the caspase-like activity preferred by beta-1, beta-5i exerts a significantly greater chymotrypsin-like activity than beta-5's small neutral amino acid-preferring activity, the trypsin-like activity exterted by beta-2i is similar to that of beta-2. Entry to the 20S inner chamber is sealed by intertwining extended N-termini of the seven alpha subunits in the resting state, but binding to the 19S regulatory particle or a proteasome activator (PA28-alpha (Q06323) or PA28-beta (Q9UL46)) shifts the N-termini, opening the gate to substrate entry. Mosaic-like 20Si comprising 30-50% of the 20Si, where only one (beta-5i) or two (beta-5i and beta-1i) of the immunoproteasome subunits are incorporated broaden the repertoire of the antigens presented to CD8+ T cells.

Gene Ontology: T-helper 17 cell differentiation (GO:0072539); T-helper 1 cell differentiation (GO:0045063); negative regulation of regulatory T cell differentiation (GO:0045590); positive regulation of tumor necrosis factor production (GO:0032760); CD8-positive, alpha-beta T cell homeostasis (GO:0160165); proteasomal protein catabolic process (GO:0010498); nucleus (GO:0005634); immune system process (GO:0002376); threonine-type endopeptidase activity (GO:0004298); proteasome complex (GO:0000502); response to type II interferon (GO:0034341); positive regulation of type II interferon production (GO:0032729); positive regulation of interleukin-2 production (GO:0032743)